10 reactions in ModelSEED biochemistry, ordered through shared intermediates.

1. (S,S)-butane-2,3-diol:NAD+ oxidoreductase (rxn01686): NAD + (S,S)-2,3-Butanediol <=> NADH + H+ + ACTN. EC 1.1.1.76; dG'0 2.3 +/- 0.9 kcal/mol (openTECR)
2. Acetoin:NAD+ oxidoreductase (rxn01685): NAD + ACTN <=> NADH + H+ + DTYL. EC 1.1.1.-, 1.1.1.304, 1.1.1.5; dG'0 6.4 +/- 0.3 kcal/mol (eQuilibrator)
3. (R)-Acetoin:NAD+ oxidoreductase (rxn15373): NAD + (R)-Acetoin <=> NADH + H+ + DTYL. EC 1.1.1.303; dG'0 7.1 +/- 0.5 kcal/mol (eQuilibrator)
4. (R,R)-Butane-2,3-diol:NAD+ oxidoreductase (rxn02112): NAD + BDOH <=> NADH + H+ + ACTN. EC 1.1.1.4; dG'0 2.3 +/- 0.9 kcal/mol (openTECR)
5. RXN-11034.c (rxn21328): NAD + (R,S)-2,3-butanediol <=> NADH + H+ + ACTN. EC 1.1.1.4; dG'0 2.3 +/- 0.9 kcal/mol (openTECR)
6. pyruvate:pyruvate acetaldehydetransferase (decarboxylating) (rxn15021): 2 Pyruvate + H+ => CO2 + (S)-2-Acetolactate. EC 2.2.1.6, 4.1.3.18
7. (S)-2-Hydroxy-2-methyl-3-oxobutanoate carboxy-lyase (rxn15383): H+ + (S)-2-Acetolactate => CO2 + (R)-Acetoin. EC 4.1.1.5; dG'0 -1.7 +/- 1.1 kcal/mol (Group contribution)
8. RXN-11035.c (rxn21329): NAD + (R,S)-2,3-butanediol <=> NADH + H+ + (R)-Acetoin. EC 1.1.1.4; dG'0 2.3 +/- 0.9 kcal/mol (openTECR)
9. (R,R)-Butane-2,3-diol:NAD+ oxidoreductase (rxn39373): NAD + BDOH <=> NADH + H+ + (R)-Acetoin. EC 1.1.1.4; dG'0 2.3 +/- 0.9 kcal/mol (openTECR)
10. RXN-6081.c (rxn24129): H+ + (S)-2-Acetolactate + Acceptor <=> CO2 + DTYL + Donor-H2

These steps belong to the MetaCyc pathway superpathway of 2,3-butanediol biosynthesis.
Classes: Fermentation to Alcohols; ; Generation of Precursor Metabolite and Energy
Contains: (R,R)-butanediol biosynthesis; (R,R)-butanediol degradation; (S,S)-butanediol biosynthesis; (S,S)-butanediol degradation; meso-butanediol biosynthesis I; meso-butanediol biosynthesis II; pyruvate fermentation to (R)-acetoin I; pyruvate fermentation to (R)-acetoin II; pyruvate fermentation to (S)-acetoin; superpathway of (R,R)-butanediol biosynthesis